SNX7 (sorting nexin 7)
Signalling relations curated in SPIKE. Organism: Homo sapiens.

- Interacts with: MAGEA11 (IP) [PMID 16189514]; CRK [PMID 17474147]; TEX11 (IP) [PMID 16189514, 16713569]; NCK1 [PMID 17474147]; PLCG1 [PMID 17474147]